CSF2RB+IL3RA
Organism: Homo sapiens

Ligands in cell-cell communication lists:
IL3 (Interleukin-3): listed by CellChatDB (via LIANA), CellPhoneDB (via LIANA), CellPhoneDB v5, Cellinker (via LIANA), ICELLNET (via LIANA), LIANA consensus, OmniPath ligrecextra; Signaling by Interleukin; ligand-receptor; PMID 11700046, 8649415, 9278420, 1833064